DTTP biosynthesis in Yersinia pestis bv. Antiqua (strain Antiqua)

Class: Pyrimidine metabolism

Member: Thymidylate synthase, gene thyA (YPA_0485), UniProt Q1CAR9, EC 2.1.1.45
  dUMP + (6R)-5,10-methylene-5,6,7,8-tetrahydrofolate = 7,8-dihydrofolate + dTMP [RHEA:12104]
  Location: Cytoplasm
  Function: Catalyzes the reductive methylation of 2'-deoxyuridine-5'-monophosphate (dUMP) to 2'-deoxythymidine-5'-monophosphate (dTMP) while utilizing 5,10-methylenetetrahydrofolate (mTHF) as the methyl donor and reductant in the reaction, yielding dihydrofolate (DHF) as a by-product. This enzymatic reaction provides an intracellular de novo source of dTMP, an essential precursor for DNA biosynthesis.
  Evidence for the pathway: by sequence model
